2,3,4,7,8-pentachlorodibenzofuran
Phasianus colchicus, Comparative Toxicogenomics Database, MeSH C038890

2,3,4,7,8-pentachlorodibenzofuran results in increased activity of protein:
- AHR (PMID 22923492)

2,3,4,7,8-pentachlorodibenzofuran results in increased expression of mRNA:
- CYP1A1 (PMID 19884122)
